Curated chemical-gene interactions, Comparative Toxicogenomics Database
Organism: Homo sapiens

Effects on cell and tissue processes:
- [sodium arsenite affects amino acid metabolic process] which results in decreased abundance of the compound, in Hep G2 Cells (PMID 38734222)

Compound: mefenoxam (MeSH C473256)
